Boric acid (cpd09225) in ModelSEED biochemistry

formula H3BO3, charge 0, mass 62.0; SMILES OB(O)O; InChIKey KGBXLFKZBHKPEV-UHFFFAOYSA-N

Synonyms: H3BO3; borate

KEGG C12486; MetaCyc BORATE

Formed in:
- Boric acid [inside] <=> Boric acid [outside] (rxn39133)
- O2 + 2 H+ + Phenylboronic acid => Phenol + Boric acid (rxn39851)